Pathway figure: ZIP-mediated signaling pathways promote cell proliferation and metastasis in luminal and tamoxifen-resistant breast cancer cells
Paper: The emerging role of zinc transporters in cellular homeostasis and cancer. Elizabeth Bafaro, et al. Signal Transduct Target Ther. 2017;2:17029. PMC5661630, Figure 3
Candidate Homo sapiens genes, from OCR of the figure and alias matching: GSK3B, CDH1, STAT3, EGF, EGFR, SRC

Caption: ZIP-mediated signaling pathways promote cell proliferation and metastasis in luminal and tamoxifen-resistant breast cancer cells. (a) ZIP6/ZIP10-mediated signaling pathway in luminal breast cancer cells. ZIP6, whose gene expression is induced by STAT3, is expressed on the ER membrane. On cleavage of its N-terminal domain, ZIP6 translocates to the plasma membrane. ZIP10 may undergo the same posttranslational processing leading to plasma membrane localization. On the plasma membrane, ZIP6 and ZIP10 exist as homo- and heteromers. Zinc uptake via ZIP6 and/or ZIP10 results in the inactivation of glycogen synthase kinase-3β (GSK3β) by phosphorylation either directly or indirectly by activation (phosphorylation) of Akt. Inactive GSK3β is unable to phosphorylate the transcription factor Snail, resulting in nuclear retention of Snail. Snail represses transcription of the adhesion molecule E-cadherin, leading to cell migration and metastasis. (b) ZIP7-mediated signaling pathway in tamoxifen-resistant breast cancer cells. The signaling pathway involves stimulation of the EGFR, a receptor tyrosine kinase that responds to binding of the extracellular ligand by dimerization, trans-phosphorylation and tyrosine kinase activation. EGFR is also transactivated by the protein tyrosine kinase Src, and this transactivation is stimulated by zinc. It is unclear where the zinc that stimulates Src activates originates, but it may involve a plasma membrane ZIP transporter. EGFR activation results in phosphorylation of ZIP7 by the serine/threonine protein kinase CK2, although it is unclear how the signal is transduced from EGFR to CK2. Phosphorylated ZIP7 transports zinc from the Golgi or ER into the cytoplasm. The increased cytoplasmic zinc inhibits protein tyrosine phosphatases (PTP), causing sustained activation of EGFR and Src. In addition, the released zinc activates kinases ERK1, ERK2 and Akt, which regulate signaling pathways leading to cancer cell proliferation and migration.
